References for The Putative Na-independent Organic Solute Carrier Protein (OSCP1) Family (TC 9.B.68)

Kobayashi, Y., A. Shibusawa, H. Saito, N. Ohshiro, M. Ohbayashi, N. Kohyama, and T. Yamamoto. (2005). Isolation and functional characterization of a novel organic solute carrier protein, hOSCP1. J. Biol. Chem. 280: 32332-32339.